Reaction: Ribosylhopane <=> Bacteriohopanetetrol
KEGG reaction R11114

Equation:
Ribosylhopane <=> Bacteriohopanetetrol

Compounds:
* Ribosylhopane (C21118, C35H60O4)
* Bacteriohopanetetrol (C21119, C35H62O4)

Comment:
* incomplete reaction (unidentified donor)
